Organism: Mus musculus

Receptors in cell-cell communication lists:
Adipor2 (Adiponectin receptor protein 2): listed by Baccin 2020, Cain 2020, CellChatDB v2, CellTalkDB, ConnectomeDB2025, LIANA mouse consensus, NicheNet v1, OmniPath ligrecextra, Skelly 2018, Yuzwa 2016; ADIPONECTIN signalling; secreted signaling; stimulation; secreted ligand; curators' verdict: correct; PMID 21284979, 12802337, 16622416, 12802330
Adipor1 (Adiponectin receptor protein 1): listed by Baccin 2020, Cain 2020, CellChatDB v2, CellTalkDB, ConnectomeDB2025, LIANA mouse consensus, NicheNet v1, OmniPath ligrecextra, Skelly 2018; ADIPONECTIN signalling; secreted signaling; stimulation; secreted ligand; curators' verdict: correct; PMID 21284979, 12802337, 16622416
Cdh13 (Cadherin-13): listed by ConnectomeDB2025, NicheNet v1; predicted; PMID 15210937
Asgr2 (Asialoglycoprotein receptor 2): listed by LIANA mouse consensus
Cnr2 (Cannabinoid receptor 2): listed by LIANA mouse consensus
Gpr152 (Probable G protein-coupled receptor 152): listed by LIANA mouse consensus
Lair1 (Leukocyte-associated immunoglobulin-like receptor 1): listed by ConnectomeDB2025; inferred from the human pair; PMID 34403808
Prokr2 (Prokineticin receptor 2): listed by LIANA mouse consensus

Ligand: Adipoq
Protein name: Adiponectin